MetaCyc pathway class: UTP and CTP Dephosphorylation

ModelSEED biochemistry holds 5 reactions in this class.

Broader classes: Pyrimidine Ribonucleoside Degradation; Pyrimidine Nucleotide Degradation; Nucleoside and Nucleotide Degradation; Degradation/Utilization/Assimilation

Pathways whose reactions all fall in this class (1):
- UTP and CTP dephosphorylation II (3 reactions)
Reactions placed directly in the class:
rxn00363 | Cytidine-5'-monophosphate phosphohydrolase | H2O + CMP => Phosphate + Cytidine | EC 3.1.3.5, 3.1.3.91; dG'0 -4.2 +/- 0.7 kcal/mol (eQuilibrator)
rxn00708 | Uridine 5'-monophosphate phosphohydrolase | H2O + UMP => Phosphate + Uridine | EC 3.1.3.5